eupatolitin 3-O-glucoside biosynthesis

Organisms with evidence: Mesembryanthemum crystallinum, Allium cepa, Arabidopsis thaliana, Solanum habrochaites
Source: MetaCyc

Reactions in order:
1. quercetin + a reduced [NADPH-hemoprotein reductase] + oxygen => quercetagetin + an oxidized [NADPH-hemoprotein reductase] + H2O (EC 1.14.14.-; RXN-13898)
   enzyme: quercetin 6-hydroxylase, gene not recorded (protein flavonol 6-hydroxylase); inhibited by tetcyclacis, carbon monoxide, ketoconazole
   enzyme: quercetin 6-hydroxylase, gene not recorded (protein flavonol 6-hydroxylase); inhibited by carbon monoxide
   enzyme: quercetin 6-hydroxylase, gene not recorded (protein flavonol 6-hydroxylase); activated by EDTA; inhibited by p-hydroxymercuribenzoate, ketoconazole, carbon monoxide, tetcyclacis
2. S-adenosyl-L-methionine + quercetagetin => patuletin + S-adenosyl-L-homocysteine + H+ (EC 2.1.1.-; RXN-13900)
   enzyme: quercetagetin 6O-methyltransferase [Mesembryanthemum crystallinum], encoded by PFOMT (Q6YI95); activated by Mg2+, Co2+, Zn2+, Ca2+; inhibited by Cu2+
   enzyme: quercetagetin 6-O-methyltransferase, gene not recorded (protein flavonol 6-O-methyltransferase)
3. S-adenosyl-L-methionine + patuletin => eupatolitin + S-adenosyl-L-homocysteine + H+ (EC 2.1.1.-; RXN-13903)
   enzyme: patuletin 7-O-methyltransferase, gene not recorded (protein flavonol 7-O-methyltransferase)
4. UDP-α-D-glucose + eupatolitin => eupatolitin 3-glucoside + UDP (EC 2.4.1.-; RXN-13904)
   enzyme: eupatolitin 3-O-glucosyltransferase, gene not recorded (protein flavonol 3-O-glucosyltransferase)
5. UDP-β-L-rhamnose + eupatolitin => eupatolin + UDP (EC 2.4.1.-; RXN-13905)
   enzyme: eupatolitin 3-O-rhamnosyltransferase, gene not recorded
   follows step 3
6. UDP-α-D-glucose + quercetagetin => quercetagetin 7-O-glucoside + UDP + H+ (EC 2.4.1.-; RXN-13899)
   enzyme: quercetagetin 7-O-glucosyltransferase, gene not recorded (protein flavonol 7O-glucosyltransferase)
   follows step 1
7. S-adenosyl-L-methionine + quercetagetin 7-O-glucoside => patulitrin + S-adenosyl-L-homocysteine + H+ (EC 2.1.1.-; RXN-13901)
   enzyme: quercetagetin 7-glucoside 6-O-methyltransferase, gene not recorded
8. UDP-α-D-glucose + patuletin => patulitrin + UDP + H+ (EC 2.4.1.-; RXN-13902)
   enzyme: patuletin 7-O-glucosyltransferase, gene not recorded (protein flavonol 7O-glucosyltransferase)
   follows step 2
9. UDP-α-D-glucose + quercetin => quercetin 7-O-glucoside + UDP + H+ (EC 2.4.1.237; RXN-8264)
   enzyme: quercetin 7-O-glucosyltransferase, gene not recorded (protein flavonol 7O-glucosyltransferase)
   enzyme: quercetin 7-O-glucosyltransferase, gene not recorded (protein flavonol 7-O-glucosyltransferase); activated by potassium cyanide, Ca2+, Mg2+; inhibited by Hg2+, N-ethylmaleimide, Cu2+, Co2+, p-hydroxymercuribenzoate, Fe2+
   enzyme: UDP-glucose:quercetin 7-O-beta-D-glucosyltransferase, gene not recorded (protein flavonol 7-O-glucosyltransferase / abscisic acid glucosyltransferase)
   enzyme: UDP-glucose:quercetin 7-O-glucosyltransferase, gene not recorded (protein flavonol 3-O-glucosyltransferase)
   enzyme: quercetin-7-O-glucosyltransferase [Allium cepa], encoded by UGT73G1 (Q7XJ50)
   enzyme: UDP-glucose:quercetin 7-O-glucosyltransferase [Arabidopsis thaliana], encoded by UGT73B2 (UGT73B2), UGT73B1 (At4g34138)
10. S-adenosyl-L-methionine + quercetin => rhamnetin + S-adenosyl-L-homocysteine (EC 2.1.1.-; RXN-13906)
   enzyme: quercetin 7-O-methyltransferase [Solanum habrochaites], encoded by MOMT2 (F2YTN5)
   enzyme: quercetin 7-O-methyltransferase, gene not recorded (protein flavonol 7-O-methyltransferase)

Genes (5): PFOMT, UGT73G1, UGT73B2, UGT73B1, MOMT2

Identifier: PWY-7157
Pathway class: Flavonol Biosynthesis; Glycosylation
Linked pathways: quercetin -> flavonol biosynthesis
Expected taxonomic range: Gunneridae
Expected taxonomic range: Gunneridae
